A compound

Properties:
  Formula: C12H19Cl3O8
  Exact mass: 396.0146
  Mol weight: 397.63

Pathways:
  Carbohydrate digestion and absorption (map04973)

The compound described above: Sucralose
KEGG compound C12285

Cross-references:
  CAS: 56038-13-2
  PubChem: 14429
  ChEBI: 32159
  PDB-CCD: 40J[PDBj]
  NIKKAJI: J247.962A
